Curated chemical-gene interactions, Comparative Toxicogenomics Database
Organism: Rattus norvegicus

The compound results in increased expression of mRNA:
- Alpl, Bglap, Col1a2, Tnfrsf11b (PMID 17764702)

The compound results in decreased expression of mRNA:
- Tnfsf11 (PMID 17764702)

Compound: baohuoside I (MeSH C060988)
